# Adult-onset autosomal dominant leukodystrophy
KEGG disease H01230
Category: Nervous system disease

Adult-onset autosomal dominant leukodystrophy (ADLD) is a slowly progressive neurological disorder characterized by symmetrical widespread myelin loss in the central nervous system. Although a phenotype is similar to that of multiple sclerosis, ADLD neuropathology shows preservation of oligodendroglia in the presence of subtotal demyelination and lack of astrogliosis. It has been reported that ADLD can be caused by a tandem genomic duplication resulting in an extra copy of the lamin B1 gene.

[Genes]
- LMNB1 (lamin B1)

[Pathways]
- Cytoskeleton in muscle cells (hsa04820)

[Networks]
- Cytoskeleton in muscle cells (nt06539)

[Subgroups]
- Typical autosomal dominant adult-onset demyelinating leukodystrophy (ADLDTY)
- Atypical autosomal dominant adult-onset demyelinating leukodystrophy (ADLDAT)

[Classification]
- Human diseases in ICD-11 classification > 08 Diseases of the nervous system > Multiple sclerosis or other white matter disorders > 8A44  Leukodystrophies
- Pathway-based classification of diseases > Cellular processes > nt06539  Cytoskeleton in muscle cells

[Cross-references]
- ICD-11: 8A44.3
- MeSH: C566813
- OMIM: 169500 621061

[References]
- Padiath QS et al. Lamin B1 duplications cause autosomal dominant leukodystrophy. Nat Genet 38:1114-23 (2006) PMID:16951681 [ADLDTY]
- Nmezi B et al. Genomic deletions upstream of lamin B1 lead to atypical autosomal dominant leukodystrophy. Neurol Genet 5:e305 (2019) PMID:30842973 [ADLDAT]
